MNXR204258: reaction in the MetaNetX namespace

Reaction: Arginyl-Valyl-Tryptophan + 2 H2O = L-valine + L-arginine + L-tryptophan
Mass and charge balanced.
Compounds:
- Arginyl-Valyl-Tryptophan (MNXM1560567; vmhM:argvaltrp), C22H34N7O4, charge 1, SMILES [H]/N=C(/N)NCCCC([NH3+])C(O)=NC(C(O)=NC(CC1=CNC2=CC=CC=C12)C(=O)O)C(C)C
- H2O (WATER; mnx:WATER), H2O, charge 0, SMILES [H]O[H]
- L-valine (MNXM199; chebi:57762), C5H11NO2, charge 0, SMILES CC(C)[C@H]([NH3+])C(=O)[O-]
- L-arginine (MNXM739527; chebi:32682), C6H15N4O2, charge 1, SMILES NC(=[NH2+])NCCC[C@H]([NH3+])C(=O)[O-]
- L-tryptophan (MNXM741553; chebi:57912), C11H12N2O2, charge 0, SMILES [NH3+][C@@H](CC1=CNC2=C1C=CC=C2)C(=O)[O-]

The same reaction in each source database:
- VMH ARGVALTRPr: 2 Water + Arginyl-Valyl-Tryptophan => L-arginine + L-tryptophan + L-valine
